MNXR112261: 2-aminophenol:oxygen oxidoreductase

Reaction: 2 2-aminophenol + O2 = 2 6-iminocyclohexa-2,4-dienone + 2 H2O
Mass and charge balanced.
Compounds:
- 2-aminophenol (MNXM1100; chebi:18112), C6H7NO, charge 0, SMILES NC1=C(O)C=CC=C1
- O2 (MNXM735438; chebi:15379), O2, charge 0, SMILES O=O
- 6-iminocyclohexa-2,4-dienone (MNXM2793; chebi:55409), C6H5NO, charge 0, SMILES N=C1C=CC=CC1=O
- H2O (WATER; mnx:WATER), H2O, charge 0, SMILES [H]O[H]
EC numbers: 1.10.3.4 (o-aminophenol oxidase)

The same reaction in each source database:
- KEGG R08762 (2-aminophenol:oxygen oxidoreductase): 2 2-Aminophenol + Oxygen <=> 2 6-Iminocyclohexa-2,4-dienone + 2 H2O
- MetaCyc RXN-13159: 4 2-aminophenol + 2 dioxygen => 4 1,2-benzoquinone monoimine + 4 H2O
- ModelSEED rxn14084 (2-aminophenol:oxygen oxidoreductase; R08762): O2 + 2 o-Aminophenol = 2 H2O + 2 1,2-Benzoquinone monoimine
- ModelSEED rxn43275: 2 O2 + 4 o-Aminophenol = 4 H2O + 4 1,2-Benzoquinone monoimine
